A lipid-related gene of Rattus norvegicus (LIPID MAPS Proteome Database).

EC Number: 2.7.8.-;
Catalytic Activity: 2 Phosphatidylglycerol = diphosphatidylglycerol + glycerol.
Function: Catalyzes the reversible phosphatidyl group transfer from one phosphatidylglycerol molecule to another to form cardiolipin (CL) (diphosphatidylglycerol) and glycerol.
Similarity: Belongs to the CDP-alcohol phosphatidyltransferase class-I family
Subcellular Location: Mitochondrion inner membrane ; Multi-pass membrane protein .
KEGG pathways: Glycerophospholipid metabolism; Metabolic pathways
Reactome pathways: Acyl chain remodelling of PG; Glycerophospholipid biosynthesis; Metabolism; Metabolism of lipids and lipoproteins; Phospholipid metabolism; Synthesis of CL
GO function: phosphotransferase activity, for other substituted phosphate groups (IEA)
GO process: phospholipid biosynthetic process (IEA)
GO component: integral component of membrane (IEA); mitochondrial inner membrane (IEA)
Domains: CDP-alcohol phosphatidyltransferase

Name of this entry: Crls1, cardiolipin synthase 1 (Rattus norvegicus).